Curated chemical-gene interactions, Comparative Toxicogenomics Database
Organism: organism not stated

Interactions in context:
- [SAO protein co-treated with Spermine] results in increased susceptibility to the compound (PMID 17610128)

Effects on cell and tissue processes:
- the compound results in decreased apoptotic process, in Prostate, Cell Line, Tumor (PMID 18606716)
- the compound results in increased apoptotic process (PMID 20527044)
- the compound results in decreased cell cycle, in Prostate, Cell Line, Tumor (PMID 18606716)
- the compound results in increased cell death, in Prostate, Cell Line, Tumor (PMID 19715609)
- PSIP1 inhibits the reaction [the compound results in increased cell death], in Prostate, Cell Line, Tumor (PMID 19715609)
- [SAO protein co-treated with Spermine] promotes the reaction [the compound results in increased cell death] (PMID 17610128)
- the compound results in decreased cell population proliferation, in Endothelial Cells (PMID 11309294)
- the compound results in decreased mitotic cell cycle (PMID 20689767)

Compound: Docetaxel (MeSH D000077143)
